Organism: Escherichia coli K-12
EC: 6.1.1.11
Copies in the complex: 2

Function:
Involved in nucleotide binding. Catalyzes the attachment of serine to tRNA(Ser). Is also able to aminoacylate tRNA(Sec) with serine, to form the misacylated tRNA L-seryl-tRNA(Sec), which will be further converted into selenocysteinyl-tRNA(Sec).

Reactions catalysed:
L-Serine + Adenosine triphosphate + Hydrogen Ion + tRNA(Ser) => Adenosine monophosphate + Pyrophosphate + L-Seryl-tRNA(Ser)

Enzyme or complex: seryl-tRNA synthetase (Seryl-tRNA synthetase, serS, UniProt P0A8L1)